Complex: Oligosaccharyltransferase OSTC-I
Species: Canis lupus familiaris
Database: CORUM
Description: Oligosaccharyltransferase (OST) catalyzes the cotranslational transfer of high-mannose sugars to nascent polypeptides during N-linked glycosylation in the rough endoplasmic reticulum lumen.
Functions: protein N-linked glycosylation; endoplasmic reticulum
Purification: mass spectrometry studies of complexes; cosedimentation in solution; blue native page
Reference: PMID 15835887

Subunits (7):
- OSTC (oligosaccharyltransferase complex non-catalytic subunit): Oligosaccharyltransferase complex subunit OSTC
- RPN1 (ribophorin I): Dolichyl-diphosphooligosaccharide--protein glycosyltransferase subunit 1
- STT3A (STT3 oligosaccharyltransferase complex catalytic subunit A): Dolichyl-diphosphooligosaccharide--protein glycosyltransferase subunit STT3A
- DAD1 (defender against cell death 1): Dolichyl-diphosphooligosaccharide--protein glycosyltransferase subunit DAD1
- RPN2 (ribophorin II): Dolichyl-diphosphooligosaccharide--protein glycosyltransferase subunit 2
- KRTCAP2 (keratinocyte associated protein 2): Keratinocyte-associated protein 2
- DDOST (dolichyl-diphosphooligosaccharide--protein glycosyltransferase non-catalytic subunit): Dolichyl-diphosphooligosaccharide--protein glycosyltransferase 48 kDa subunit
